Enzyme: sulochrin oxidase [(+)-bisdechlorogeodin-forming]
EC 1.21.3.4
Class: Oxidoreductases > Catalysing the reaction X-H + Y-H = X-Y > With oxygen as acceptor
Systematic name: sulochrin:oxygen oxidoreductase (cyclizing, (+)-specific)
Also called: sulochrin oxidase

Reaction
- 2 sulochrin + O2 = 2 (+)-bisdechlorogeodin + 2 H2O

Reactions in KEGG
- Oxygen + 2 Sulochrin <=> 2 (+)-Bisdechlorogeodin + 2 H2O (R00060)

Substrates
- sulochrin; O2

Products
- (+)-bisdechlorogeodin; H2O

Comment
- Also acts on several diphenols and phenylenediamines, but has low affinity for these substrates. Involved in the biosynthesis of mould metabolites related to the antibiotic griseofulvin.

History
- EC 1.21.3.4 created 1986 as EC 1.10.3.7, transferred 2002 to EC 1.21.3.4

References
- Nordlov H and Gatenbeck S. Enzymatic synthesis of (+)- and (-)-bisdechlorogeodin with sulochrin oxidase from Penicillium frequentans and Oospora sulphurea-ochracea. Arch Microbiol 131:208-11 (1982) PMID:7049104
